One subsystem of Curated model of A. baumannii ATCC 19606 (BioModels MODEL2406250008), a genome-scale metabolic model of Acinetobacter baumannii ATCC 19606 = CIP 70.34 = JCM 6841: 1 reaction and 1 gene.

1. D-glyceraldehyde-3-phosphate aldose-ketose-isomerase, EC 5.3.1.1
   Glycerone phosphate ⇌ D-Glyceraldehyde 3-phosphate  (cytoplasm)
   Genes: PROKKA_00796

Subsystem: Methane metabolism; rn00710 Carbon fixation in photosynthetic organisms; rn01100 Metabolic pathways; rn01120 Microbial metabolism in diverse environments; rn01200 Carbon metabolism